Effect of Liraglutide on Serum TSH Levels in Patients with NAFLD and its Underlying Mechanisms
Effect of Liraglutide on Serum TSH Levels in Patients with NAFLD and its Underlying Mechanisms. JiaoJiao Ye, et al. Int J Clin Pract. 2022;2022:1786559. PMC9584744, F2

Changes in the expression of target genes of the thyroid hormone signaling pathway in patients with NAFLD. The changes are mapped with colors. The color depth positively correlated with the degree value. Red indicates increased expression, while green indicates decreased gene expression in the NAFLD group when compared with the healthy obese group.

Candidate Homo sapiens genes, from OCR of the figure and alias matching: MGA, TRA, TNC, BAD, HP
